MNXR100345: Hydrolysis of glycylycine for uptake

Reaction: 2 glycine (MNXM29) = glycylglycine (MNXM727715) + H2O (WATER)
Mass and charge balanced.
Compounds:
- glycine (MNXM29; chebi:57305), C2H5NO2, charge 0, SMILES [NH3+]CC(=O)[O-]
- glycylglycine (MNXM727715; chebi:356445), C4H8N2O3, charge 0, SMILES [NH3+]CC(=O)NCC(=O)[O-]
- H2O (WATER; mnx:WATER), H2O, charge 0, SMILES [H]O[H]
EC numbers: 3.4.11.1 (leucyl aminopeptidase)

The same reaction in each source database:
- BiGG GLYGLYCNc (Hydrolysis of glycylycine for uptake): 2 Glycine = H2O H2O + Glycylglycine C4H8N2O3
- SABIO-RK 15467: H2O + Gly-Gly = 2 Glycine
- VMH GLYGLYCNc: Water + Glycyl-glycine => 2 Glycine
